HMX3 (Homo sapiens): relations recorded in Comparative Toxicogenomics Database

HMX3 is affected by (-)-epigallocatechin 3-gallate [PMID 22079256]; 4,4'-sulfonyldiphenol [PMID 31601247]; Resveratrol [PMID 23557933]; benzo[a]pyrene [PMID 27901495]; coumarin [PMID 35688186]; potassium chromate [PMID 22079256]; valproic acid [PMID 29154799].